11 reactions in ModelSEED biochemistry, ordered through shared intermediates.

1. unnamed reaction (rxn42440): O2 + 2-(dihydroxymethyl)furan => H2O2 + H+ + 2-Furoate
2. 2-Furoate:CoA ligase (AMP-forming) (rxn02140): ATP + CoA + 2-Furoate <=> PPi + AMP + 2-Furoyl-CoA. EC 6.2.1.31; dG'0 -1.5 +/- 0.4 kcal/mol (eQuilibrator)
3. 2-furoyl-CoA dehydrogenase (rxn17386): H2O + 2-Furoyl-CoA + Acceptor <=> H+ + S-(5-Hydroxy-2-furoyl)-CoA + Donor-H2. EC 1.3.99.8
4. RXN-13095.c (rxn23380): S-(5-Hydroxy-2-furoyl)-CoA <=> 5-oxo-2-furoyl-CoA. dG'0 -2.6 +/- 0.4 kcal/mol (eQuilibrator)
5. RXN-13096.c (rxn23381): H2O + 2 H+ + 5-oxo-2-furoyl-CoA <=> 2-Hydroxyglutaryl-CoA
6. RXN-13097.c (rxn23382): 2-Hydroxyglutaryl-CoA => 2 H+ + 2-oxoglutaryl-CoA. dG'0 -7.1 +/- 0.5 kcal/mol (eQuilibrator)
7. RXN-13098.c (rxn23383): H2O + 2-oxoglutaryl-CoA => CoA + 2-Oxoglutarate + H+. dG'0 -6.1 +/- 0.5 kcal/mol (eQuilibrator)
8. unnamed reaction (rxn43364): 2-(dihydroxymethyl)furan => H2O + Furfural
9. RXN-13100.c (rxn23385): H2O + O2 + Furfural => H2O2 + H+ + 2-Furoate
10. unnamed reaction (rxn40722): H2O + 5-oxo-2-furoyl-CoA => (2Z)-2-hydroxypent-2-enedioyl-CoA
11. unnamed reaction (rxn42279): (2Z)-2-hydroxypent-2-enedioyl-CoA <=> 2-oxoglutaryl-CoA. dG'0 -3.9 +/- 0.2 kcal/mol (eQuilibrator)

The MetaCyc pathway above is furfural degradation.
Classes: Detoxification